tris(2-butoxyethyl) phosphate
Daphnia magna, Comparative Toxicogenomics Database, MeSH C013320

Tris(2-butoxyethyl) phosphate results in increased expression of mRNA:
- CTSD, CYB5R2, DGKZ, LASP1, PSMB3, SMYD4 (PMID 25855008)
- ACLY (PMID 28711770)

Tris(2-butoxyethyl) phosphate results in decreased expression of mRNA:
- ATP6, CLTC (PMID 25855008)
- CAT, CTSD (PMID 28711770)

Tris(2-butoxyethyl) phosphate affects the activity of protein:
- CAT (PMID 28711770)

Tris(2-butoxyethyl) phosphate results in increased activity of protein:
- CTSD (PMID 25855008)

Effects on cell and tissue processes:
- tris(2-butoxyethyl) phosphate affects molting cycle process, in Body Regions (PMID 28711770)
